Organism: Pseudomonas aeruginosa PAO1
Location: Cytoplasmic
General function: regulation of transcription, DNA-templated
Specific function: sequence-specific DNA binding transcription factor activity

Gene Ontology:
Function: sequence-specific DNA binding transcription factor activity
Process: regulation of transcription, DNA-templated

Protein: probable transcriptional regulator (PA1399)